Glycan: (Gal)5 (Glc)1 (GlcNAc)4 (LFuc)4 (Cer)1
KEGG glycan G02677

[Properties]
  Mass: 2370.2 (Cer)
  Composition: (Gal)5 (Glc)1 (GlcNAc)4 (LFuc)4 (Cer)1

[Cross-references]
  CCSD
  GlyTouCan: G81242ZT
  JCGGDB: JCGG-STR002320
